IFRD1: innate immunity interactions
Curated in InnateDB. Organism: Homo sapiens.

Complex of 37 interactors (physical association). anti tag coimmunoprecipitation, epithelial cell, embryonic kidney cell line, PMID 21903422